Regulated entity: CD46
Type: protein
Organism: Homo sapiens
Identifier: P15529
Protein name: Membrane cofactor protein

Curated causal relations that act on it:
1. SRC (Proto-oncogene tyrosine-protein kinase Src) up-regulates the activity of CD46 by phosphorylation at Tyr321 (ASGPRPTyKPPVSNY).
  Evidence (PMID 11901164; Homo sapiens): Src kinase phosphorylates CD46 at Y354 of the Cyt2 isoform in vitro.
2. STAT3 (Signal transducer and activator of transcription 3) increases the expression of CD46 by transcriptional regulation (indirect).
  Evidence (PMID 17699108; Homo sapiens): The CD46 promoter contains two binding sites for activated STAT3 and mutations introduced into the major site abolished STAT3 binding. Chromatin immunoprecipitation confirms binding of STAT3 to the CD46 promoter. CD46 promoter activity is induced by activation of STAT3 and blocked by a dominant-negative form of STAT3 in luciferase reporter assays.